EPHA1 (EPH receptor A1)
Signalling relations curated in SPIKE. Organism: Homo sapiens.

- Member of: RTKs (family)
- Interacts with: ALK (Y2H) [PMID 17145710]